# 2-Deoxy-D-ribose 1-phosphate
KEGG compound C00672
Also called: 2-Deoxy-alpha-D-ribose 1-phosphate

Properties
  Formula: C5H11O7P
  Exact mass: 214.0242
  Mol weight: 214.11

Reactions
  Thymidine + Orthophosphate <=> Thymine + 2-Deoxy-D-ribose 1-phosphate (R01570, EC 2.4.2.2, 2.4.2.4)
  Deoxyguanosine + Orthophosphate <=> Guanine + 2-Deoxy-D-ribose 1-phosphate (R01969, EC 2.4.2.1, 2.4.2.4)
  Deoxyuridine + Orthophosphate <=> Uracil + 2-Deoxy-D-ribose 1-phosphate (R02484, EC 2.4.2.2, 2.4.2.3)
  Deoxyadenosine + Orthophosphate <=> Adenine + 2-Deoxy-D-ribose 1-phosphate (R02557, EC 2.4.2.1)
  Deoxyinosine + Orthophosphate <=> Hypoxanthine + 2-Deoxy-D-ribose 1-phosphate (R02748, EC 2.4.2.1, 2.4.2.4)
  2-Deoxy-D-ribose 1-phosphate <=> 2-Deoxy-D-ribose 5-phosphate (R02749, EC 5.4.2.7)
  5-FU + 2-Deoxy-D-ribose 1-phosphate <=> 5-Fluorodeoxyuridine + Orthophosphate (R08230, EC 2.4.2.4)
  Purine deoxyribonucleoside + Orthophosphate <=> Purine + 2-Deoxy-D-ribose 1-phosphate (R10244, EC 2.4.2.1)
  dTMP + H2O <=> Thymine + 2-Deoxy-D-ribose 1-phosphate (R12956, EC 3.2.2.10)

Pathways
  Pentose phosphate pathway (map00030)
  Pyrimidine metabolism (map00240)
  Metabolic pathways (map01100)

Cross-references
  CAS: 17210-42-3
  PubChem: 3941
  ChEBI: 11563 28542
  J-GLOBAL: J1.011.725I
